cdk1 (ZFIN:ZDB-GENE-010320-1)
Organism: Danio rerio
Type: Gene Ontology causal activity model

Annotated activities:
- cdk1 acts causally upstream of or within regulation of mitotic cell cycle, embryonic [PMID 19063878]